Type: protein
Organism: Homo sapiens

Targets:
- [this protein] up-regulates the activity of GLI1 by phosphorylation. PMID 19878745
- [this protein] up-regulates the activity of GLI2 by phosphorylation. PMID 19878745
- [this protein] up-regulates the activity of GLI3 by phosphorylation. PMID 19878745
- [this protein] up-regulates the activity of [this protein] by phosphorylation at Ser384, Ser464, Ser350, Ser300. PMID 20643644
- [this protein] down-regulates the activity of CHMP4C by phosphorylation. PMID 26011858
- [this protein] down-regulates the activity of IST1 by phosphorylation. PMID 26011858

Regulator: ULK3
Identifier: Q6PHR2
Protein name: Serine/threonine-protein kinase ULK3